Curated chemical-gene interactions, Comparative Toxicogenomics Database
Organism: Homo sapiens

The compound binds to protein:
- KCNH2 (PMID 34058295)

Compound: orbifloxacin (MeSH C095163)
